# let-2
Organism: Caenorhabditis elegans
Protein name: Collagen alpha-2(IV) chain

Receptors in cell-cell communication lists:
egl-15 (Myoblast growth factor receptor egl-15): listed by Armingol 2022; Cell adhesion; ecm-component; Collagen to FGF-R; putative based on literature
ina-1 (Integrin alpha ina-1): listed by Armingol 2022; Cell adhesion; ecm-component; Collagen to Integrin; literature supported
pat-3 (Integrin beta pat-3): listed by Armingol 2022; Cell adhesion; ecm-component; Collagen to Integrin; literature supported